EC 3.6.1.10: endopolyphosphatase (BRENDA)
Reaction: Polyphosphate + n H2O = (n+1) oligophosphate
Class: Hydrolases > Acting on acid anhydrides > In phosphorus-containing anhydrides
Synonyms: More, polyphosphate depolymerase, metaphosphatase, phosphatase, endopoly-, polyphosphatase, polymetaphosphatase, PPN, endopolyPase, Ppn1, short-chain polyphosphate, Nudix hydrolase, TbNH4, endopolyphosphatase, TbDcp2, Tb927.6.2670, Ppn2, YNL217W, YDR452W, dual exo/endopolyphoshatase, DDP1, YOR163W

Malmgren, H. Enzymatic breakdown of polymetaphosphate V. Purification and specificity of the enzyme (1952), Acta Chem. Scand., 6, 16-26.
Organisms: Aspergillus niger
Substrates and products: polyphosphate + H2O -> oligophosphate (polymetaphosphate; product: break down stops when the scission products are tetraphosphate or pentaphosphate)
Metals and ions: Ca2+ (activation); Mg2+ (activation); Mn2+ (effective activation); Zn2+ (effective activation)
Inhibitors (-): Citric acid; F-; phloretin phosphate
Source tissue: mycelium
pH optimum: 5.7 (hydrolysis of polymetaphosphate)
Thermal stability: 35-40 °C (loss of activity above)

Capaccio, L.C.M.; Callow, J.A. The enzymes of polyphosphate metabolism in vesicular-arbuscular mycorrhizas (1982), New Phytol., 91, 81-91.
Organisms: Funneliformis mosseae
Substrates and products: polyphosphate + H2O -> oligophosphate
Source tissue: root (activity is greater in mycorrhizal roots of Allium cepa than in non-mycorrhizal roots)

Kritsky, M.S.; Chernyshova, E.K. The study of polyphosphate depolymerase activity of Neurospora crassa (1971), React. Mech. Control Prop. Phosphotransferases, Int. Symp. Meeting, Akad. Verl. Berlin, , 49-56.
Organisms: Neurospora crassa, Neurospora crassa 28610
Protein: 28610 [Neurospora crassa, Neurospora crassa 28610]
Substrates and products: polyphosphate + H2O -> oligophosphate [Neurospora crassa, Neurospora crassa 28610]
Metals and ions: Ba2+ (0.01-1 mM, activation) [Neurospora crassa]; Mg2+ (0.01-1 mM, activation) [Neurospora crassa]; Mn2+ (0.01-1 mM, activation) [Neurospora crassa]; Zn2+ (0.01-1 mM, activation) [Neurospora crassa]
Inhibitors (-): Ca2+ (0.01 mM) [Neurospora crassa]
Localisation: periplasmic space [Neurospora crassa]
Source tissue: mycelium (at the end of the exponential phase of growth) [Neurospora crassa]
pH optimum: 3.2-3.4 [Neurospora crassa]

Kowalczyk, T.H.; Phillips, N.F.B. Determination of endopolyphosphatase using polyphosphate glucokinase (1993), Anal. Biochem., 212, 194-205.
Organisms: Saccharomyces cerevisiae
Substrates and products: polyphosphate + H2O -> oligophosphate

Kumble, K.; Kornberg, A. Endopolyphosphatase for long chain inorganic polyphosphate in yeast and mammals (1996), J. Biol. Chem., 271, 27146-27151.
Organisms: Caenorhabditis elegans, Dictyostelium discoideum, Drosophila melanogaster, Neurospora crassa, Rattus norvegicus, Saccharomyces cerevisiae, Chlamydomonas sp., Giardia intestinalis, Phaeodactylum tricornutum, Pyrococcus islandicum, Sulfolobus acidocaldarius, Synechococcus sp.
Protein: low activity [Chlamydomonas sp., Giardia intestinalis, Phaeodactylum tricornutum, Pyrococcus islandicum, Sulfolobus acidocaldarius, Synechococcus sp.]
Substrates and products: polyP750 + H2O -> polyP749 + phosphate [Saccharomyces cerevisiae]; polyphosphate + H2O -> oligophosphate [Drosophila melanogaster, Rattus norvegicus, Neurospora crassa, Giardia intestinalis, Dictyostelium discoideum, Sulfolobus acidocaldarius, Caenorhabditis elegans, Chlamydomonas sp., Synechococcus sp., Phaeodactylum tricornutum, Pyrococcus islandicum]; polyphosphate + H2O -> oligophosphate (product: distributive action on polyP750 produces shorter chains to a limit of about polyP60 as well as the more abundant release of polyP3, limit digestion product is polyP3) [Saccharomyces cerevisiae]
Metals and ions: Mg2+ [Neurospora crassa]; Mg2+ (activates) [Saccharomyces cerevisiae]; Mn2+ [Neurospora crassa]; Mn2+ (optimal activation at 2.5 mM) [Saccharomyces cerevisiae]
Inhibitors (-): CaCl2 (1 mM, 35% inhibition) [Saccharomyces cerevisiae]; diphosphate (10 mM, complete inhibition) [Saccharomyces cerevisiae]; EDTA (10 mM, complete inhibition) [Saccharomyces cerevisiae]; phosphate (20 mM, 50% inhibition) [Saccharomyces cerevisiae]; ZnCl2 (1 mM, 35% inhibition) [Saccharomyces cerevisiae]
Ki: 20 mM for phosphate [Saccharomyces cerevisiae]
KM: 0.000185 mM for polyP750 [Saccharomyces cerevisiae]
Localisation: vacuole [Saccharomyces cerevisiae]
Source tissue: brain [Rattus norvegicus]; heart (low activity) [Rattus norvegicus]; kidney (low activity) [Rattus norvegicus]; liver (low activity) [Rattus norvegicus]; lung (low activity) [Rattus norvegicus]
Subunits: dimer (2 * 35000, SDS-PAGE) [Saccharomyces cerevisiae]
Molecular weight: 35000 Da (2 * 35000, SDS-PAGE) [Saccharomyces cerevisiae]; 80000 Da (gel filtration) [Saccharomyces cerevisiae]

Lichko, L.; Kulakovskaya, T.; Kulaev, I. Inactivation of endopolyphosphatase gene PPN1 results in inhibition of expression of exopolyphosphatase PPX1 and high-molecular-mass exopolyphosphatase not encoded by PPX1 in Saccharomyces cerevisiae (2004), Biochim. Biophys. Acta, 1674, 98-102.
Organisms: Saccharomyces cerevisiae
Natural substrates and products: inactivation of endopolyphosphatase gene PPN1 results in inhibition of expression of exopolyphosphatase PPX1 and high-molecular-mass exopolyphosphatase not encoded by PPX1
Localisation: cytosol
Variants: inactivation of endopolyphosphatase gene PPN1 results in inhibition of expression of exopolyphosphatase PPX1 and high-molecular-mass exopolyphosphatase not encoded by PPX1
Names used: endopolyPase

Sethuraman, A.; Rao, N.N.; Kornberg, A. The endopolyphosphatase gene: essential in Saccharomyces cerevisiae (2001), Proc. Natl. Acad. Sci. USA, 98, 8542-8547.
Organisms: Saccharomyces cerevisiae
Protein: PPN1 (Q04119)
Natural substrates and products: null mutants in Ppn1 accumulate long-chain polyphosphates and are defective in growth in minimal media
Localisation: vacuole
Variants: null mutants in Ppn1 accumulate long-chain polyphosphates and are defective in growth in minimal media
Application: analysis (the overexpression of the processed form of the enzyme should provide a unique and powerful reagent to analyze inorganic polyphosphate when the chain termini are unavailable to the actions of polyPase and polyP kinase)
Names used: Ppn1

Shi, X.; Kornberg, A. Endopolyphosphatase in Saccharomyces cerevisiae undergoes post-translational activations to produce short-chain polyphosphates (2005), FEBS Lett., 579, 2014-2018.
Organisms: Saccharomyces cerevisiae
Protein: PPN1 (Q04119) (strain CRX, CRY, CRN, and CNX derived from strain W303-1A)
Substrates and products: polyphosphate700 + H2O -> phosphate + triphosphate (progression via intermediate chain length polyphosphates; product: product analysis)
Specific activity: 65000 µmol/min/mg (purified native Ppn1)
Post-translational modification: proteolytic modification (both the C-terminus and the N-terminus of Ppn1 are cleaved during enzyme activation)
Variants: construction of Ppn1 mutants, overview
Subunits: tetramer (4 * 34500, native enzyme, SDS-PAGE and mass spectrometry)
Molecular weight: 34500 Da (4 * 34500, native enzyme, SDS-PAGE and mass spectrometry); 142000 Da (native enzyme, gel filtration)
Cloning: gene ppn1, DNA and amino acid sequence determination and analysis, expression of wild-type pre-Ppn1 and mutants in Escherichia coli and in HEK-293 cells
Purification: native enzyme from exopolyphosphatase-deficient mutant strain CRX by heparin affinity and phosphocellulose chromatography, 3820fold to homogeneity
Names used: Ppn1; short-chain polyphosphate

Kulakovskaya, T.V.; Trilisenko, L.V.; Lichko, L.P.; Vagabov, V.M.; Kulaev, I.S. The effect of inactivation of the exo- and endopolyphosphatase genes PPX1 and PPN1 on the level of different polyphosphates in the yeast Saccharomyces cerevisiae (2006), Microbiology, 75, 25-28.
Organisms: Saccharomyces cerevisiae
Protein: gene ppn1
Natural substrates and products: the pathway of particular polyphosphates in yeast is different with endo- and exopolyphosphatase playing critical roles
Variants: inactivation of gene ppn1 encoding the endopolyphosphatase PPN1 togehther with inactivation of exopolyphosphatase PPX1 leads to a two-fold increase in high-molecular weight alkali-soluble polyphosphates in yeast cells
Names used: Ppn1

Lichko, L.P.; Kulakovskaya, T.V.; Kulakovskaya, E.V.; Kulaev, I.S. Finding of endopolyphosphatase activity in the yeast Saccharomyces cerevisiae (2009), Biochemistry, 74, 842-845.
Organisms: Saccharomyces cerevisiae
Substrates and products: polyphosphate 208 + H2O -> oligophosphate (product: the average polyphosphate chain lengths decrease from about 208 to about 10 phosphate residues)
Metals and ions: addition of 3 mM Mg2+ and 3 mM Co2+ has no effect on the cytosol endopolyphosphatase activity
Localisation: cytosol

Lichko, L.P.; Kulakovskaya, T.V.; Kulaev, I.S. Properties of partially purified endopolyphosphatase of the yeast Saccharomyces cerevisiae (2010), Biochemistry (Moscow), 75, 1404-1407.
Organisms: Saccharomyces cerevisiae
Substrates and products: polyphosphate 208 + H2O -> polyphosphate 193 + polyphosphate 15
Metals and ions: Co2+; Mg2+ (the enzyme is most active at 1.5 mM Mg2+); Mn2+; not stimulated by Ca2+
Inhibitors (-): heparin; the enzyme is insensitive to 5 mM fluoride
Localisation: cytosol
Molecular weight: 20000 Da (gel filtration)
Purification: DEAE Toyopearl 650M column chromatography, heparin agarose column chromatography, and Mono Q column chromatography

Andreeva, N.; Trilisenko, L.; Eldarov, M.; Kulakovskaya, T. Polyphosphatase PPN1 of Saccharomyces cerevisiae: switching of exopolyphosphatase and endopolyphosphatase activities (2015), PLoS ONE, 10, e0119594.
Organisms: Saccharomyces cerevisiae
Protein: PPN1 (Q04119) (bifunctional exo- and endopolyphosphatase, EC 3.6.1.11 and EC 3.6.1.10)
Substrates and products: enzyme is a bifunctional exo- and endopolyphosphatase, activities of ECs 3.6.1.11 and 3.6.1.10, respectively. No activity with diphosphate, ATP and 4-nitrophenyl phosphate
Metals and ions: Mg2+ (in the presence of Mg2+, the enzyme shows a polyphosphate chain fragmentation activity)
Activators (+): ADP (ATP inhibits while ADP activates endopolyphosphatase activity in the presence of Mg2+)
Inhibitors (-): ATP (ATP inhibits while ADP activates endopolyphosphatase activity in the presence of Mg2+)
Post-translational modification: proteolytic modification (PPN1 gene encodes a polypeptide with the predicted molecular mass of 78 kDa, the monomer molecular mass of the mature PPN1 is about 33-35 kDa)
Cloning: expression in Saccharomyces cerevisiae

Trilisenko, L.V.; Andreeva, N.A.; Eldarov, M.A.; Dumina, M.V.; Kulakovskaya, T.V. Polyphosphates and polyphosphatase activity in the yeast Saccharomyces cerevisiae during overexpression of the DDP1 gene (2015), Biochemistry, 80, 1312-1317 .
Organisms: Saccharomyces cerevisiae, Saccharomyces cerevisiae ATCC 204508
Protein: DDP1 (Q99321) (cf. EC 3.6.1.60 and EC 3.6.1.52) [Saccharomyces cerevisiae, Saccharomyces cerevisiae ATCC 204508]
Substrates and products: endopolyphosphatase activity is analyzed by the decrease in polyphosphate chain length (polyphosphate208 and polyphosphate15) [Saccharomyces cerevisiae, Saccharomyces cerevisiae ATCC 204508]; polyphosphate15 + H2O -> ? [Saccharomyces cerevisiae, Saccharomyces cerevisiae ATCC 204508]; polyphosphate208 + H2O -> ? [Saccharomyces cerevisiae, Saccharomyces cerevisiae ATCC 204508]
Metals and ions: Mg2+ (required, activates) [Saccharomyces cerevisiae]
Inhibitors (-): ATP (inhibits the endopolyphophatase of the recombinant enzyme DDP1) [Saccharomyces cerevisiae]; diphosphate (inhibits the endopolyphophatase of the recombinant enzyme DDP1) [Saccharomyces cerevisiae]; ADP has no effect on the endopolyphophatase activity of recombinant DDP1 [Saccharomyces cerevisiae]; phosphate (inhibits the endopolyphophatase of the recombinant enzyme DDP1) [Saccharomyces cerevisiae]; Triphosphate (inhibits the endopolyphophatase of the recombinant enzyme DDP1) [Saccharomyces cerevisiae]
Function: malfunction (the content of acid-soluble and acid-insoluble polyphosphates under DDP1 overexpression decreases by 9 and 28%, respectively. The average chain length of salt-soluble and alkali-soluble fractions does not change in the overexpressing strain, and that of acid-soluble polyphosphate increases under phosphate excess. At the initial stage of polyphosphate recovery after phosphorus starvation, the chain length of the acid-soluble fraction in transformed cells is lower compared to the recipient strain. In DDP1 deletion mutant, the level of inositol pyrophosphate is twice higher, while the level of polyphosphate is reduced. The overexpression of DDP1 probably leads to a decrease in the level of diphosphoinositol pentakisphosphate and bis(diphosphoinositol) tetrakisphosphate in the cell. These compounds seem to be involved in the regulation of polyphosphate synthesis and degradation) [Saccharomyces cerevisiae]; metabolism (diphosphoinositol polyphosphate phosphohydrolase (DDP1, EC 3.6.1.52) is also a diadenosine hexaphosphate hydrolase (AMP-forming) (EC 3.6.1.60) and shows endopolyphosphatase (EC 3.6.1.10) activity. The relationship between inositol pyrophosphate and polyphosphate metabolisms seems to be complicated) [Saccharomyces cerevisiae]; physiological function (yeast diphosphoinositol polyphosphate phosphohydrolase (DDP1) having endopolyphosphatase activity on inorganic polyphosphate metabolism in Saccharomyces cerevisiae. Complex nature of DDP1 involvement in the regulation of polyphosphate content and chain length in yeasts) [Saccharomyces cerevisiae]
Variants: overexpression of yeast diphosphoinositol polyphosphate phosphohydrolase (DDP1) in Saccharomyces cerevisiae leads to significantly increased compared to the parent strain. The content of acid-soluble and acid-insoluble polyphosphates under DDP1 overexpression decreases by 9 and 28%, respectively [Saccharomyces cerevisiae]
pH optimum: 7.2 (assay at) [Saccharomyces cerevisiae]
Temperature optimum: 30 °C (assay at) [Saccharomyces cerevisiae]
Cloning: gene DDP1, recombinant overexpression in Saccharomyces cerevisiae strain CRN. The initial strain CRN lacks the endopolyphosphatase PPN1, but has its own protein DDP1, which accounts for the low endopolyphosphatase activity in this strain. The recombinant DDP1 enzyme shows an endopolyphosphatase activity, the endopolyphosphatase activity of the transformant manifests itself both with long-chain polyP208 and with short-chain polyP15. Content of phosphate and polyphosphate in cells of CRN, overview [Saccharomyces cerevisiae]
Names used: endopolyphosphatase [Saccharomyces cerevisiae]; see also EC 3.6.1.60 and EC 3.6.1.52 [Saccharomyces cerevisiae]

Andreeva, N.; Ledova, L.; Ryazanova, L.; Tomashevsky, A.; Kulakovskaya, T.; Eldarov, M. Ppn2 endopolyphosphatase overexpressed in Saccharomyces cerevisiae Comparison with Ppn1, Ppx1, and Ddp1 polyphosphatases (2019), Biochimie, 163, 101-107 .
Organisms: Saccharomyces cerevisiae, Saccharomyces cerevisiae ATCC 204508
Protein: PPN2 (P40152), PPN1 (Q04119), DDP1 (Q99321) [Saccharomyces cerevisiae, Saccharomyces cerevisiae ATCC 204508]
Substrates and products: ATP + H2O -> ADP + phosphate (only in presence of Co2+, not with Mg2+, reaction of EC 3.6.1.1) [Saccharomyces cerevisiae, Saccharomyces cerevisiae ATCC 204508]; cAMP + H2O -> adenosine + phosphate [Saccharomyces cerevisiae]; dATP + H2O -> dADP + phosphate [Saccharomyces cerevisiae, Saccharomyces cerevisiae ATCC 204508]; diphosphate + H2O -> 2 phosphate (only in presence of Co2+, not with Mg2+, reaction of EC 3.6.1.1) [Saccharomyces cerevisiae, Saccharomyces cerevisiae ATCC 204508]; GTP + H2O -> GDP + phosphate [Saccharomyces cerevisiae, Saccharomyces cerevisiae ATCC 204508]; guanosine tetraphosphate + H2O -> guanosine triphosphate + phosphate [Saccharomyces cerevisiae]; DPP1 has endopolyphosphatase activity (EC 3.6.1.10), and low exopolyphosphatase activity (EC 3.6.1.11). Exopolyphosphatases (polyphosphate phosphohydrolases) cleave phosphate from the end of the polyphosphate chain, whereas endopolyphosphatases (polyphosphate depolymerases) split long polyphosphate molecules into oligopolyphosphates [Saccharomyces cerevisiae, Saccharomyces cerevisiae ATCC 204508]; Ppn1 has endopolyphosphatase activity (EC 3.6.1.10), and high exopolyphosphatase activity (EC 3.6.1.11). The Ppn1 activity with guanosine tetraphosphate is nearly 80% of activity with long-chain polyphosphates. Ppn1 hydrolyzes dATP. Exopolyphosphatases (polyphosphate phosphohydrolases) cleave phosphate from the end of the polyphosphate chain, whereas endopolyphosphatases (polyphosphate depolymerases) split long polyphosphate molecules into oligopolyphosphates [Saccharomyces cerevisiae, Saccharomyces cerevisiae ATCC 204508]; Ppn2 has endopolyphosphatase activity (EC 3.6.1.10), and low exopolyphosphatase activity (EC 3.6.1.11). Exopolyphosphatases (polyphosphate phosphohydrolases) cleave phosphate from the end of the polyphosphate chain, whereas endopolyphosphatases (polyphosphate depolymerases) split long polyphosphate molecules into oligopolyphosphates [Saccharomyces cerevisiae, Saccharomyces cerevisiae ATCC 204508]; polyphosphate208 + H2O -> ? [Saccharomyces cerevisiae, Saccharomyces cerevisiae ATCC 204508]; polyphosphate3 + H2O -> ? [Saccharomyces cerevisiae, Saccharomyces cerevisiae ATCC 204508]; polyphosphate3 + H2O -> diphosphate + phosphate [Saccharomyces cerevisiae]
Metals and ions: Co2+ (stimulates the endopolyphosphatase activity at 0.01 mM) [Saccharomyces cerevisiae]; Co2+ (stimulates the endopolyphosphatase activity at 0.1 mM) [Saccharomyces cerevisiae]; Mg2+ (stimulates the endopolyphosphatase activity at 1 mM) [Saccharomyces cerevisiae]; Zn2+ (stimulates the endopolyphosphatase activity at 0.01 mM) [Saccharomyces cerevisiae]; Zn2+ (stimulates the endopolyphosphatase activity at 0.1 mM) [Saccharomyces cerevisiae]
Inhibitors (-): heparin (inhibits the endopolyphosphatase activity by 50% at 0.01 mg/ml; inhibits the endopolyphosphatase activity slightly at 0.25 mg/ml) [Saccharomyces cerevisiae]
Specific activity: 0.05 µmol/min/mg (purified recombinant enzyme, exopolyphosphatase activity, pH 7.2, 30°C) [Saccharomyces cerevisiae]; 0.1 µmol/min/mg (purified recombinant enzyme, exopolyphosphatase activity, pH 7.2, 30°C) [Saccharomyces cerevisiae]; 30 µmol/min/mg (purified recombinant enzyme, exopolyphosphatase activity in presence of 0.1 mM Co2+, substrate diphosphate, pH 7.2, 30°C) [Saccharomyces cerevisiae]; 40 µmol/min/mg (purified recombinant enzyme, exopolyphosphatase activity in presence of 0.1 mM Co2+, substrate ATP, pH 7.2, 30°C) [Saccharomyces cerevisiae]; 80 µmol/min/mg (purified recombinant enzyme, exopolyphosphatase activity in presence of 0.1 mM Co2+, substrate dATP, pH 7.2, 30°C) [Saccharomyces cerevisiae]; 190 µmol/min/mg (purified recombinant enzyme, exopolyphosphatase activity in presence of 0.1 mM Co2+, substrate polyphosphate3, pH 7.2, 30°C) [Saccharomyces cerevisiae]; 210 µmol/min/mg (purified recombinant enzyme, exopolyphosphatase activity in presence of 0.1 mM Co2+, substrate GTP, pH 7.2, 30°C) [Saccharomyces cerevisiae]; 420 µmol/min/mg (purified recombinant enzyme, exopolyphosphatase activity in presence of 0.1 mM Co2+, substrate guanosine tetraphosphate, pH 7.2, 30°C) [Saccharomyces cerevisiae]; 530 µmol/min/mg (purified recombinant enzyme, exopolyphosphatase activity in presence of 0.1 mM Co2+, substrate polyphosphate208, pH 7.2, 30°C) [Saccharomyces cerevisiae]
Function: evolution (the enzyme belongs to the endopolyphosphatase Ppn1 family. Polyphosphatases Ppx1, Ppn1, Ddp1, and Ppn2 show distinct substrate specificities and levels of endo- and exopolyphosphatase activities, as well as distinct patterns of stimulation by metal ions. The differences in the mode of polyphosphate hydrolysis, substrate specificity, metal ion dependence and cell localization suggest distinct roles of these enzymes in yeast) [Saccharomyces cerevisiae]; evolution (the enzyme belongs to the Nudix hydrolase family. Polyphosphatases Ppx1, Ppn1, Ddp1, and Ppn2 show distinct substrate specificities and levels of endo- and exopolyphosphatase activities, as well as distinct patterns of stimulation by metal ions. The differences in the mode of polyphosphate hydrolysis, substrate specificity, metal ion dependence and cell localization suggest distinct roles of these enzymes in yeast) [Saccharomyces cerevisiae]; evolution (the enzyme belongs to the PPP superfamily of metallophosphatases. Polyphosphatases Ppx1, Ppn1, Ddp1, and Ppn2 show distinct substrate specificities and levels of endo- and exopolyphosphatase activities, as well as distinct patterns of stimulation by metal ions. The differences in the mode of polyphosphate hydrolysis, substrate specificity, metal ion dependence and cell localization suggest distinct roles of these enzymes in yeast) [Saccharomyces cerevisiae]; metabolism (diphosphoinositol polyphosphate phosphohydrolase (DDP1, EC 3.6.1.52) is also a diadenosine hexaphosphate hydrolase (AMP-forming) (EC 3.6.1.60) and shows endopolyphosphatase (EC 3.6.1.10) activity and exopolyphosphatase activity (EC 3.6.1.11)) [Saccharomyces cerevisiae]; metabolism (the enzyme PPN1 shows exo- and endopolyphosphatase activities, EC 3.6.1.11 and EC 3.6.1.10, respectively) [Saccharomyces cerevisiae]
Localisation: vacuole [Saccharomyces cerevisiae]
Variants: construction of a Saccharomyces cerevisiae strain CRN overexpressing Ppn2 polyphosphatase and comparison the properties of polyphosphatases Ppn2, Ppx1, Ppn1, and Ddp1 purified from overexpressing strains of Saccharomyces cerevisiae, overview. Construction of deletion mutant DELTAdpp1, that shows increased polyphosphate levels [Saccharomyces cerevisiae]; construction of a Saccharomyces cerevisiae strain CRN overexpressing Ppn2 polyphosphatase and comparison the properties of polyphosphatases Ppn2, Ppx1, Ppn1, and Ddp1 purified from overexpressing strains of Saccharomyces cerevisiae, overview. Construction of deletion mutant DELTAppn1, that shows increased polyphosphate levels [Saccharomyces cerevisiae]; construction of a Saccharomyces cerevisiae strain CRN overexpressing Ppn2 polyphosphatase and comparison the properties of polyphosphatases Ppn2, Ppx1, Ppn1, and Ddp1 purified from overexpressing strains of Saccharomyces cerevisiae, overview. Construction of deletion mutant DELTAppn2, that shows increased polyphosphate levels [Saccharomyces cerevisiae]
Subunits: homotetramer (4 * 33000-35000, SDS-PAGE) [Saccharomyces cerevisiae]; monomer (1 * 21570, SDS-PAGE) [Saccharomyces cerevisiae]; monomer (1 * 37150, SDS-PAGE) [Saccharomyces cerevisiae]
pH optimum: 7.2 (assay at) [Saccharomyces cerevisiae]
Temperature optimum: 30 °C (assay at) [Saccharomyces cerevisiae]
Cloning: gene ddp1, recombinant overexpression in Saccharomyces cerevisiae strain CRN [Saccharomyces cerevisiae]; gene ppn1, recombinant overexpression in Saccharomyces cerevisiae strain CRN [Saccharomyces cerevisiae]; gene ppn2, recombinant overexpression of the soluble enzyme in Saccharomyces cerevisiae strain CRN [Saccharomyces cerevisiae]
Purification: recombinant enzyme DPP1 from Saccharomyces cerevisiae strain CRN by anion exchange chromatography and ultrafiltration [Saccharomyces cerevisiae]; recombinant enzyme PPN1 from Saccharomyces cerevisiae strain CRN by ammonium sulfate fractionation, anion exchange chromatography, heparin affinity chromatography, all alternating with ultrafiltration steps [Saccharomyces cerevisiae]; recombinant enzyme PPN2 from Saccharomyces cerevisiae strain CRN by ammonium sulfate fractionation, anion exchange chromatography, heparin affinity chromatography, all alternating with ultrafiltration steps [Saccharomyces cerevisiae]
Names used: DDP1 [Saccharomyces cerevisiae]; dual exo/endopolyphoshatase [Saccharomyces cerevisiae]; endopolyphosphatase [Saccharomyces cerevisiae]; cf. EC 3.6.1.60 [Saccharomyces cerevisiae]; Ppn1 [Saccharomyces cerevisiae]; Ppn2 [Saccharomyces cerevisiae]; YDR452W (locus name) [Saccharomyces cerevisiae]; YNL217W (locus name) [Saccharomyces cerevisiae]; YOR163W (locus name) [Saccharomyces cerevisiae]

Cordeiro, C.D.; Ahmed, M.A.; Windle, B.; Docampo, R. NUDIX hydrolases with inorganic polyphosphate exo- and endopolyphosphatase activities in the glycosome, cytosol and nucleus of Trypanosoma brucei (2019), Biosci. Rep., 39, BSR20190894 .
Organisms: Trypanosoma brucei, Trypanosoma brucei 927/4 GUTat10.1
Protein: NH4 (Q583R7) [Trypanosoma brucei, Trypanosoma brucei 927/4 GUTat10.1]
Natural substrates and products: polyphosphate60 + H2O -> ? [Trypanosoma brucei, Trypanosoma brucei 927/4 GUTat10.1]; polyphosphate700 + H2O -> ? [Trypanosoma brucei, Trypanosoma brucei 927/4 GUTat10.1]
Substrates and products: TbNH4 is an endo- and exopolyphosphatase that has similar activity on polyP of various chain sizes. The enzyme has a higher affinity for polyP60 than for polyphosphate700. No activity with 5-diphosphoinositol pentakisphosphate (5-IP7). Malachite green assay [Trypanosoma brucei, Trypanosoma brucei 927/4 GUTat10.1]
Metals and ions: Mg2+ (required) [Trypanosoma brucei]; Mn2+ (required) [Trypanosoma brucei]; Mg2+ or Mn2+ are the preferred cofactors while no activity is detected with Co2+ [Trypanosoma brucei]
KM: 0.0822 mM for polyphosphate60 (pH 7.4, 37°C, recombinant enzyme) [Trypanosoma brucei]; 0.1494 mM for polyphosphate700 (pH 7.4, 37°C, recombinant enzyme) [Trypanosoma brucei]
kcat: 73628 s-1 for polyphosphate700 (pH 7.4, 37°C, recombinant enzyme) [Trypanosoma brucei]; 413625 s-1 for polyphosphate60 (pH 7.4, 37°C, recombinant enzyme) [Trypanosoma brucei]
kcat/KM: 11000 mM-1 s-1 for polyphosphate700 (pH 7.4, 37°C, recombinant enzyme) [Trypanosoma brucei]; 34000 mM-1 s-1 for polyphosphate60 (pH 7.4, 37°C, recombinant enzyme) [Trypanosoma brucei]
Function: evolution (the Nudix superfamily (Pfam PF00293) is found in archaea, bacteria, eukaryotes and viruses and includes pyrophosphohydrolases of nucleotide sugars and alcohols, nucleoside and deoxynucleoside triphosphates ([d]NTPs), dinucleoside polyphosphates, dinucleotide coenzymes and capped RNAs. Trypanosoma brucei has five Nudix hydrolases) [Trypanosoma brucei]; physiological function (NHs can participate in polyphosphate homeostasis and therefore may help control polyphosphate levels in glycosomes, cytosol and nuclei of Trypanosoma brucei. Endopolyphosphatase (PPN) activity cleaves internal phosphoanhydride bonds generating shorter polyphosphate molecules. Nudix hydrolase 4 (TbNH4 or TbDcp2) is a mRNA de-capping enzyme that removes the 5' cap from processed mRNAs) [Trypanosoma brucei]
Localisation: cytosol [Trypanosoma brucei]; nucleus [Trypanosoma brucei]
pH optimum: 8 [Trypanosoma brucei]
Temperature optimum: 37 °C (assay at) [Trypanosoma brucei]
Cloning: recombinant expression of His-tagged enzyme in Escherichia coli strain BL21-CodonPlus (DE3) [Trypanosoma brucei]
Purification: recombinant His-tagged enzyme from Escherichia coli strain BL21-CodonPlus (DE3) by nickel affinity chromatography and dialysis [Trypanosoma brucei]
Names used: endopolyphosphatase [Trypanosoma brucei]; see also EC 3.6.1.11 [Trypanosoma brucei]; Nudix hydrolase [Trypanosoma brucei]; Tb927.6.2670 [Trypanosoma brucei]; TbDcp2 [Trypanosoma brucei]; TbNH4 [Trypanosoma brucei]